Pathway figure: Noxa and cancer therapy
Paper: Noxa and cancer therapy. Marie-Christine Albert, et al. Mol Cell Oncol. 2014;1(1):e29906. PMC4905168, F1
Text mining of the figure suggests these Homo sapiens genes: UCHL1, BAX, FOXO3, ATF4
Text mining of the figure suggests these Mus musculus genes: Uchl1, Bax, Foxo3, Atf4

Caption: Figure 1. Regulation of Noxa during cellular stress responses to chemotherapeutic agents. Genotoxic stress activates the DNA damage response (DDR) involving transcription factors such as p53, which in turn induces transcriptional upregulation of Noxa. Endoplasmic reticulum stress (ER stress) induces Noxa transcriptional upregulation via activation of the unfolded protein response (UPR) involving transcription factors such as ATF4. Inhibition of the proteasome leads to accumulation of Noxa either post-translationally by stabilizing Noxa protein or transcriptionally by stabilizing p53. Bcl-2 antagonists primarily target Bcl-2/Bcl-xl and induce the mitochondrial apoptotic pathway. Noxa is critically required for efficient antagonism of Mcl-1, which in turn relieves the pro-apoptotic Bcl-2 members Bax and Bak, promotes the release of mitochondrial cytochrome c and activation of caspases, and ultimately induces apoptosis.
